CellML model, repository ModelEngineering/ExplorerSB: Clancy-Rudy Markovian Model of Ion Channels 2001

Publication: PMID 11334834, PMID 10318671, PMID 10777735, PMID 9349389, PMID 7788872

This CellML model represents the wildtype epicardial cell. For more details on the curation status of this model please see this separate notes document.
ABSTRACT: BACKGROUND: A variety of mutations in HERG, the major subunit of the rapidly activating component of the cardiac delayed rectifier I(Kr), have been found to underlie the congenital Long-QT syndrome, LQT2. LQT2 may give rise to severe arrhythmogenic phenotypes leading to sudden cardiac death. OBJECTIVE: We attempt to elucidate the mechanisms by which heterogeneous LQT2 genotypes can lead to prolongation of the action potential duration (APD) and consequently the QT interval on the ECG. METHODS: We develop Markovian models of wild-type (WT) and mutant I(Kr) channels and incorporate these models into a comprehensive model of the cardiac ventricular cell. RESULTS: Using this virtual transgenic cell model, we describe the effects of HERG mutations on the cardiac ventricular action potential (AP) and provide insight into the mechanism by which each defect results in a net loss of repolarizing current and prolongation of APD. CONCLUSIONS: This study demonstrates which mutations can prolong APD sufficiently to generate early afterdepolarizations (EADs), which may trigger life-threatening arrhythmias. The severity of the phenotype is shown to depend on the specific kinetic changes and how they affect I(Kr) during the time course of the action potential. Clarifying how defects in HERG can lead to impaired cellular electrophysiology can improve our understanding of the link between channel structure and cellular function.
The original paper reference is cited below:
Cellular consequences of HERG mutations in the long QT syndrome: precursors to sudden cardiac death, Colleen E. Clancy and Yoram Rudy, 2001, Cardiovascular Research, 50, 301-313. PubMed ID: 11334834

Component membrane
  values: V = -90 millivolt, R = 8314 joule per kilomole kelvin, T = 310 kelvin, F = 96485 coulomb per mole, Cm = 0.001 microF, stim_start = 0.1 second, stim_end = 9 second, stim_period = 1, stim_duration = 0.002 second, stim_amplitude = -25.5 microA per microF
  I_st = {stim_amplitude if time >= stim_start and time <= stim_end and time - stim_start - floor((time - stim_start) / stim_period) * stim_period <= stim_duration; otherwise 0}
  d(V)/dtime = (-1) / Cm * (i_Na + i_Ca_L + i_Ca_T + i_Kr + i_Ks + i_K_Na + i_K_ATP + i_to + i_K1 + i_Kp + i_NaCa + i_p_Ca + i_Na_b + i_Ca_b + i_NaK + i_ns_Ca + I_st)
  dVdt = (-1) / Cm * (i_Na + i_Ca_L + i_Ca_T + i_Kr + i_Ks + i_K_Na + i_K_ATP + i_to + i_K1 + i_Kp + i_NaCa + i_p_Ca + i_Na_b + i_Ca_b + i_NaK + i_ns_Ca + I_st)
Component fast_sodium_current
  values: g_Na = 18.5 milliS per microF
  i_Na = g_Na * P_O_Na * (V - E_Na)
  E_Na = R * T / F * ln(Nao / Nai)
Component Na_channel_states
  values: P_O_Na = 1.78e-06, P_C1 = 0.0001119, P_C2 = 0.0071021, P_C3 = 0.829407, P_IF = 0.101998, P_IS = 0.0613826
  d(P_C3)/dtime = beta_11 * P_C2 - alpha_11 * P_C3
  d(P_C2)/dtime = (-(beta_11 + alpha_12)) * P_C2 + alpha_11 * P_C3 + beta_12 * P_C1
  d(P_C1)/dtime = (-(beta_12 + alpha_13 + beta_3)) * P_C1 + alpha_12 * P_C2 + beta_13 * P_O_Na + alpha_3 * P_IF
  d(P_O_Na)/dtime = (-(alpha_2 + beta_13)) * P_O_Na + beta_2 * P_IF + alpha_13 * P_C1
  d(P_IF)/dtime = (-(beta_2 + alpha_3 + alpha_4)) * P_IF + beta_3 * P_C1 + beta_4 * P_IS + alpha_2 * P_O_Na
  d(P_IS)/dtime = alpha_4 * P_IF - beta_4 * P_IS
  alpha_11 = 3802 / (0.1027 * exp((-V) / 17) + 0.2 * exp((-V) / 150))
  alpha_12 = 3802 / (0.1027 * exp((-V) / 15) + 0.23 * exp((-V) / 150))
  alpha_13 = 3802 / (0.1027 * exp((-V) / 12) + 0.25 * exp((-V) / 150))
  beta_11 = 191.7 * exp((-V) / 20.3)
  beta_12 = 200 * exp((-(V - 5)) / 20.3)
  beta_13 = 220 * exp((-(V - 10)) / 20.3)
  alpha_2 = 9178 * exp(V / 29.68)
  beta_2 = alpha_13 * alpha_2 * alpha_3 / (beta_13 * beta_3)
  alpha_3 = 3.7933e-07 * exp((-V) / 5.2)
  beta_3 = 8.4 + 0.02 * V
  alpha_4 = alpha_2 / 100
  beta_4 = alpha_3
Component L_type_Ca_channel
  values: gamma_Nai = 0.75, gamma_Nao = 0.75, gamma_Ki = 0.75, gamma_Ko = 0.75, P_Ca = 0.00054 cm per second, P_Na = 6.75e-07 cm per second, P_K = 1.93e-07 cm per second, gamma_Cai = 1, gamma_Cao = 0.341
  I_CaCa = P_Ca * 2^2 * V * F^2 / (R * T) * (gamma_Cai * Cai * exp(2 * V * F / (R * T)) - gamma_Cao * Cao) / (exp(2 * V * F / (R * T)) - 1)
  I_CaNa = P_Na * 1^2 * V * F^2 / (R * T) * (gamma_Nai * Nai * exp(1 * V * F / (R * T)) - gamma_Nao * Nao) / (exp(1 * V * F / (R * T)) - 1)
  I_CaK = P_K * 1^2 * V * F^2 / (R * T) * (gamma_Ki * Ki * exp(1 * V * F / (R * T)) - gamma_Ko * Ko) / (exp(1 * V * F / (R * T)) - 1)
  i_CaCa = d * f * f_Ca * I_CaCa
  i_CaNa = d * f * f_Ca * I_CaNa
  i_CaK = d * f * f_Ca * I_CaK
  i_Ca_L = i_CaCa + i_CaK + i_CaNa
Component L_type_Ca_channel_d_gate
  values: d = 3.21062e-06
  E0_d = V + 10
  d_infinity = 1 / (1 + exp((-E0_d) / 6.24))
  tau_d = {0.001 / (0.035 * 6.24) if abs(E0_d) < 1e-05; otherwise 0.001 * d_infinity * (1 - exp((-E0_d) / 6.24)) / (0.035 * E0_d)}
  alpha_d = d_infinity / tau_d
  beta_d = (1 - d_infinity) / tau_d
  d(d)/dtime = alpha_d * (1 - d) - beta_d * d
Component L_type_Ca_channel_f_gate
  values: f = 0.999837
  f_infinity = 1 / (1 + exp((V + 32) / 8)) + 0.6 / (1 + exp((50 - V) / 20))
  tau_f = 0.001 / (0.0197 * exp(-(0.0337 * (V + 10))^2) + 0.02)
  alpha_f = f_infinity / tau_f
  beta_f = (1 - f_infinity) / tau_f
  d(f)/dtime = alpha_f * (1 - f) - beta_f * f
Component L_type_Ca_channel_f_Ca_gate
  values: Km_Ca = 0.0006 millimolar
  f_Ca = 1 / (1 + Cai / Km_Ca)
Component T_type_Ca_channel
  values: g_CaT = 0.05 milliS per microF
  i_Ca_T = g_CaT * b * b * g * (V - E_Ca)
Component T_type_Ca_channel_b_gate
  values: b = 0.000970231
  b_inf = 1 / (1 + exp((-(V + 14)) / 10.8))
  tau_b = 0.0037 + 0.0061 / (1 + exp((V + 25) / 4.5))
  d(b)/dtime = (b_inf - b) / tau_b
Component T_type_Ca_channel_g_gate
  values: g = 0.994305
  g_inf = 1 / (1 + exp((V + 60) / 5.6))
  tau_g = {(-0.000875) * V + 0.012 if V <= 0; otherwise 0.012}
  d(g)/dtime = (g_inf - g) / tau_g
Component rapid_delayed_rectifier_potassium_current
  i_Kr = g_Kr * P_O * (V - E_Kr)
  g_Kr = 0.0135 * Ko^0.59
  E_Kr = R * T / F * ln(Ko / Ki)
Component Kr_channel_states
  values: P_O = 1e-06, P_C1 = 1e-06, P_C2 = 1e-06, P_C3 = 1e-06, P_I = 1e-06, alpha_in = 2172 per second, beta_in = 1077 per second
  d(P_C3)/dtime = beta * P_C2 - alpha * P_C3
  d(P_C2)/dtime = (-(beta + alpha_in)) * P_C2 + alpha * P_C3 + beta_in * P_C1
  d(P_C1)/dtime = (-(beta_in + alpha_alpha + alpha_alpha)) * P_C1 + alpha_in * P_C2 + beta_beta * P_O + mu * P_I
  d(P_O)/dtime = (-(beta_beta + beta_i)) * P_O + alpha_alpha * P_C1 + alpha_i * P_I
  d(P_I)/dtime = (-(mu + alpha_i)) * P_I + alpha_alpha * P_C1 + beta_i * P_O
  alpha = 55.5 * exp(0.0554715 * (V - 12))
  beta = 2.357 * exp((-0.036588) * V)
  alpha_alpha = 65.5 * exp(0.0554715 * (V - 36))
  beta_beta = 2.9357 * exp((-0.02158) * V)
  alpha_i = 439 * exp((-0.02352) * (V + 25)) * 4.5 / Ko
  beta_i = 656 * exp(0.000942 * V) * (4.5 / Ko)^0.3
  mu = alpha_i * beta_beta * alpha_alpha / (alpha_alpha * beta_i)
Component slow_delayed_rectifier_potassium_current
  values: PNaK = 0.01833
  E_Ks = R * T / F * ln((Ko + PNaK * Nao) / (Ki + PNaK * Nai))
  g_Ks = 0.433 * (1 + 0.6 / (1 + (3.8e-05 / Cai)^1.4))
  i_Ks = g_Ks * xs1 * xs2 * (V - E_Ks)
Component slow_delayed_rectifier_potassium_current_xs1_gate
  values: xs1 = 0.00445683
  xs1_infinity = 1 / (1 + exp((-(V - 1.5)) / 16.7))
  tau_xs1 = 0.001 / (7.19e-05 * (V + 30) / (1 - exp((-0.148) * (V + 30))) + 0.000131 * (V + 30) / (exp(0.0687 * (V + 30)) - 1))
  d(xs1)/dtime = (xs1_infinity - xs1) / tau_xs1
Component slow_delayed_rectifier_potassium_current_xs2_gate
  values: xs2 = 0.00445683
  xs2_infinity = 1 / (1 + exp((-(V - 1.5)) / 16.7))
  tau_xs2 = 4 * 0.001 / (7.19e-05 * (V + 30) / (1 - exp((-0.148) * (V + 30))) + 0.000131 * (V + 30) / (exp(0.0687 * (V + 30)) - 1))
  d(xs2)/dtime = (xs2_infinity - xs2) / tau_xs2
Component time_independent_potassium_current
  g_K1 = 0.75 * sqrt(Ko / 5.4)
  E_K = R * T / F * ln(Ko / Ki)
  i_K1 = g_K1 * K1_infinity * (V - E_K)
Component time_independent_potassium_current_K1_gate
  alpha_K1 = 1020 / (1 + exp(0.2385 * (V - E_K - 59.215)))
  beta_K1 = 1000 * (0.49124 * exp(0.08032 * (V - E_K + 5.476)) + exp(0.06175 * (V - E_K - 594.31))) / (1 + exp((-0.5143) * (V - E_K + 4.753)))
  K1_infinity = alpha_K1 / (alpha_K1 + beta_K1)
Component plateau_potassium_current
  values: g_Kp = 0.00552 milliS per microF
  Kp = 1 / (1 + exp((7.488 - V) / 5.98))
  i_Kp = g_Kp * Kp * (V - E_K)
Component sodium_activated_potassium_current
  values: nKNa = 2.8, kdKNa = 66 millimolar
  g_K_Na = 0 * 0.12848
  pona = 0.85 / (1 + (kdKNa / Nai)^nKNa)
  pov = 0.8 - 0.65 / (1 + exp((V + 125) / 15))
  i_K_Na = g_K_Na * pona * pov * (V - E_K)
Component ATP_sensitive_potassium_current
  values: i_K_ATP_on = 1, nATP = 0.24, nicholsarea = 5e-05, ATPi = 3 millimolar, hATP = 2, kATP = 0.00025 millimolar
  g_K_ATP = i_K_ATP_on * 0.000193 / nicholsarea
  pATP = 1 / (1 + (ATPi / kATP)^hATP)
  GKbaraATP = g_K_ATP * pATP * (Ko / 4)^nATP
  i_K_ATP = GKbaraATP * (V - E_K)
Component transient_outward_current
  g_to = 0 * 0.5
  rvdv = exp(V / 100)
  i_to = g_to * zdv^3 * ydv * rvdv * (V - E_K)
Component transient_outward_current_zdv_gate
  values: zdv = 0.5
  alpha_zdv = 10000 * exp((V - 40) / 25) / (1 + exp((V - 40) / 25))
  beta_zdv = 10000 * exp((-(V + 90)) / 25) / (1 + exp((-(V + 90)) / 25))
  tau_zdv = 1 / (alpha_zdv + beta_zdv)
  zdv_ss = alpha_zdv / (alpha_zdv + beta_zdv)
  d(zdv)/dtime = (zdv_ss - zdv) / tau_zdv
Component transient_outward_current_ydv_gate
  values: ydv = 0.5
  alpha_ydv = 15 / (1 + exp((V + 60) / 5))
  beta_ydv = 100 * exp((V + 25) / 5) / (1 + exp((V + 25) / 5))
  tau_ydv = 1 / (alpha_ydv + beta_ydv)
  ydv_ss = alpha_ydv / (alpha_ydv + beta_ydv)
  d(ydv)/dtime = (ydv_ss - ydv) / tau_ydv
Component sarcolemmal_calcium_pump
  values: K_mpCa = 0.0005 millimolar, I_pCa = 1.15 microA per microF
  i_p_Ca = I_pCa * Cai / (K_mpCa + Cai)
Component sodium_background_current
  values: g_Nab = 0.004 milliS per microF
  i_Na_b = g_Nab * (V - E_Na)
Component calcium_background_current
  values: g_Cab = 0.003016 milliS per microF
  E_Ca = R * T / (2 * F) * ln(Cao / Cai)
  i_Ca_b = g_Cab * (V - E_Ca)
Component sodium_potassium_pump
  values: I_NaK = 2.25 microA per microF, K_mNai = 10 millimolar, K_mKo = 1.5 millimolar
  sigma = 1 / 7 * (exp(Nao / 67.3) - 1)
  f_NaK = 1 / (1 + 0.1245 * exp((-0.1) * V * F / (R * T)) + 0.0365 * sigma * exp((-V) * F / (R * T)))
  i_NaK = I_NaK * f_NaK * 1 / (1 + (K_mNai / Nai)^2) * Ko / (Ko + K_mKo)
Component non_specific_calcium_activated_current
  values: K_m_ns_Ca = 0.0012 millimolar
  P_ns_Ca = 0 * 1.75e-07
  I_ns_Na = P_ns_Ca * 1^2 * V * F^2 / (R * T) * (gamma_Nai * Nai * exp(1 * V * F / (R * T)) - gamma_Nao * Nao) / (exp(1 * V * F / (R * T)) - 1)
  I_ns_K = P_ns_Ca * 1^2 * V * F^2 / (R * T) * (gamma_Ki * Ki * exp(1 * V * F / (R * T)) - gamma_Ko * Ko) / (exp(1 * V * F / (R * T)) - 1)
  i_ns_Na = I_ns_Na * 1 / (1 + (K_m_ns_Ca / Cai)^3)
  i_ns_K = I_ns_K * 1 / (1 + (K_m_ns_Ca / Cai)^3)
  i_ns_Ca = i_ns_Na + i_ns_K
Component Na_Ca_exchanger
  values: c1 = 0.00025 microA per microF, c2 = 0.0001 millimolar, gamma = 0.15
  i_NaCa = c1 * exp((gamma - 1) * V * F / (R * T)) * (exp(V * F / (R * T)) * Nai^3 * Cao - Nao^3 * Cai) / (1 + c2 * exp((gamma - 1) * V * F / (R * T)) * (exp(V * F / (R * T)) * Nai^3 * Cao + Nao^3 * Cai))
Component calcium_dynamics
  values: G_rel_max = 60000 per second, G_rel_overload = 4000 per second, tau_tr = 0.18 second, K_mrel = 0.0008 millimolar, delta_Ca_ith = 0.00018 millimolar, CSQN_max = 10 millimolar, K_mCSQN = 0.8 millimolar, K_mup = 0.00092 millimolar, I_up = 8.75 millimolar per second, Ca_NSR_max = 15 millimolar, Cai = 6e-05 millimolar, Cao = 1.8 millimolar, Ca_JSR = 1.8 millimolar, Ca_NSR = 1.8 millimolar, K_mTn = 0.0005 millimolar, K_mCMDN = 0.00238 millimolar, Tn_max = 0.07 millimolar, CMDN_max = 0.05 millimolar, APtrack = 0, APtrack2 = 0, APtrack3 = 0, Cainfluxtrack = 0, OVRLDtrack = 0, OVRLDtrack2 = 0, OVRLDtrack3 = 0, CSQNthresh = 0.7 millimolar, Logicthresh = 0.98
  V_JSR = 0.0048 / 0.68 * V_myo
  V_NSR = 0.0552 / 0.68 * V_myo
  d(APtrack)/dtime = {100000 * (1 - APtrack) - 500 * APtrack if dVdt > 150000; otherwise (-500) * APtrack}
  d(APtrack2)/dtime = {100000 * (1 - APtrack2) - 500 * APtrack2 if APtrack < 0.2 and APtrack > 0.18; otherwise (-500) * APtrack2}
  d(APtrack3)/dtime = {100000 * (1 - APtrack3) - 500 * APtrack3 if APtrack < 0.2 and APtrack > 0.18; otherwise (-10) * APtrack3}
  d(Cainfluxtrack)/dtime = {(-A_cap) * (i_CaCa + i_Ca_T - i_NaCa + i_p_Ca + i_Ca_b) / (2 * V_myo * F) if APtrack > 0.2; 0 if APtrack2 > 0.01 and APtrack <= 0.2; otherwise (-500) * Cainfluxtrack}
  d(OVRLDtrack)/dtime = {50000 * (1 - OVRLDtrack) if 1 / (1 + K_mCSQN / Ca_NSR) > CSQNthresh and OVRLDtrack3 < 0.37 and APtrack3 < 0.37; otherwise (-500) * OVRLDtrack}
  d(OVRLDtrack2)/dtime = {50000 * (1 - OVRLDtrack2) if OVRLDtrack > Logicthresh and OVRLDtrack2 < Logicthresh; otherwise (-500) * OVRLDtrack2}
  d(OVRLDtrack3)/dtime = {50000 * (1 - OVRLDtrack3) if OVRLDtrack > Logicthresh and OVRLDtrack3 < Logicthresh; otherwise (-10) * OVRLDtrack3}
  G_rel = {G_rel_max * (Cainfluxtrack - delta_Ca_ith) / (K_mrel + Cainfluxtrack - delta_Ca_ith) * (1 - APtrack2) * APtrack2 if Cainfluxtrack > delta_Ca_ith; G_rel_overload * (1 - OVRLDtrack2) * OVRLDtrack2 if Cainfluxtrack <= delta_Ca_ith and OVRLDtrack2 > 0; otherwise 0}
  i_rel = G_rel * (Ca_JSR - Cai)
  i_up = I_up * Cai / (Cai + K_mup)
  K_leak = I_up / Ca_NSR_max
  i_leak = K_leak * Ca_NSR
  i_tr = (Ca_NSR - Ca_JSR) / tau_tr
  d(Ca_JSR)/dtime = 1 / (1 + CSQN_max * K_mCSQN / (K_mCSQN + Ca_JSR)^2) * (i_tr - i_rel)
  d(Ca_NSR)/dtime = (-i_tr) * V_JSR / V_NSR - i_leak + i_up
  d(Cai)/dtime = 1 / (1 + CMDN_max * K_mCMDN / (K_mCMDN + Cai)^2 + Tn_max * K_mTn / (K_mTn + Cai)^2) * ((-A_cap) * (i_CaCa + i_Ca_T - 2 * i_NaCa + i_p_Ca + i_Ca_b) / (2 * V_myo * F) + i_rel * V_JSR / V_myo + (i_leak - i_up) * V_NSR / V_myo)
Component ionic_concentrations
  values: Nai = 9 millimolar, Nao = 132 millimolar, Ki = 141.2 millimolar, Ko = 4.5 millimolar, A_cap = 1.434e-07 mm2, preplength = 0.001 mm, radius = 0.00011 mm
  volume = pi * preplength * radius^2
  V_myo = 0.68 * volume
  d(Nai)/dtime = (-0) * (i_Na + i_CaNa + i_Na_b + i_ns_Na + i_NaCa * 3 + i_NaK * 3) * A_cap / (V_myo * F)
  d(Ki)/dtime = (-0) * (i_CaK + i_Kr + i_Ks + i_K1 + i_Kp + i_K_Na + i_K_ATP + i_to + i_ns_K + (-i_NaK) * 2) * A_cap / (V_myo * F)